Pathway: AMP biosynthesis via salvage pathway
Organism: Xanthobacter versatilis

Class: Purine metabolism

Sub-pathway: AMP from ADP
Step 1 of 1: Adenylate kinase, gene adk (Xaut_4777), UniProt A7IPP9, EC 2.7.4.3
  AMP + ATP = 2 ADP [RHEA:12973]
  Location: Cytoplasm
  Evidence for the pathway: by sequence model
